Canavanine
Rattus norvegicus, Comparative Toxicogenomics Database, MeSH D002172

Effects on cell and tissue processes:
- Canavanine results in increased negative regulation of cell population proliferation, in PC12 Cells (PMID 28470567)
- Canavanine results in increased positive regulation of mitochondrial depolarization, in PC12 Cells (PMID 28470567)
- Arginine inhibits the reaction [Canavanine results in increased positive regulation of necrotic cell death], in PC12 Cells (PMID 28470567)
- Canavanine results in increased positive regulation of necrotic cell death, in PC12 Cells (PMID 28470567)
